CTP biosynthesis via salvage pathway in Staphylococcus aureus (strain MRSA252)

Class: Pyrimidine metabolism

Sub-pathway: CTP from cytidine
Step 1 of 3: Uridine kinase, gene udk (SAR1690), UniProt Q6GG92, EC 2.7.1.48
  uridine + ATP = UMP + ADP + H(+) [RHEA:16825]
  cytidine + ATP = CMP + ADP + H(+) [RHEA:24674]
  Location: Cytoplasm
  Evidence for the pathway: by sequence model
